beta-D-Gal-(1->3)-alpha-D-GalNAc-diphospho-ditrans,octacis-undecaprenol (cpd33105) in ModelSEED biochemistry

formula C69H113NO17P2, charge -2, mass 1290.596; SMILES CC(=O)N[C@H]1[C@@H](OP(=O)([O-])OP(=O)([O-])OC/C=C(/C)CC/C=C(/C)CC/C=C(/C)CC/C=C(/C)CC/C=C(/C)CC/C=C(/C)CC/C=C(/C)CC/C=C(/C)CC/C=C(\C)CC/C=C(\C)CCC=C(C)C)O[C@H](CO)[C@H](O)[C@@H]1O[C@@H]1O[C@H](CO)[C@H](O)[C@H](O)[C@H]1O; InChIKey WZXSCLOEBAZOTJ-JSHNHENHSA-L

Synonyms: beta-D-Gal-(1->3)-alpha-D-GalNAc-PP-Und; beta-D-galactosyl-(1->3)-N-acetyl-alpha-D-galactosaminyl-diphospho-ditrans,octacis-undecaprenol

MetaCyc CPD-16883

Formed in:
- UDP-D-galactopyranose + N-Acetyl-alpha-D-galactosaminyl-diphospho-ditrans,octacis-undecaprenol <=> UDP + H+ + beta-D-Gal-(1->3)-alpha-D-GalNAc-diphospho-ditrans,octacis-undecaprenol (rxn41504, EC 2.4.1.M15)
Consumed in:
- UDP-glucose + beta-D-Gal-(1->3)-alpha-D-GalNAc-diphospho-ditrans,octacis-undecaprenol <=> UDP + H+ + alpha-D-Glcl-(1->4)-beta-D-Gal-(1->3)-alpha-D-GalNAc-diphospho-ditrans,octacis-undecaprenol (rxn57056)
- UDP-D-galactopyranose + beta-D-Gal-(1->3)-alpha-D-GalNAc-diphospho-ditrans,octacis-undecaprenol <=> UDP + H+ + alpha-D-Gal-(1->3)-beta-D-Gal-(1->3)-alpha-D-GalNAc-diphospho-ditrans,octacis-undecaprenol (rxn58183)
- UDP-D-galactopyranose + beta-D-Gal-(1->3)-alpha-D-GalNAc-diphospho-ditrans,octacis-undecaprenol <=> UDP + H+ + alpha-D-Gal-(1->4)-beta-D-Gal-(1->3)-alpha-D-GalNAc-diphospho-ditrans,octacis-undecaprenol (rxn58614)
- CMP-N-acetylneuraminate + beta-D-Gal-(1->3)-alpha-D-GalNAc-diphospho-ditrans,octacis-undecaprenol <=> CMP + H+ + alpha-Neu5Ac-(2->3)-beta-D-Gal-(1->3)-alpha-D-GalNAc-PP-Und (rxn59792)
- UDP-N-acetylglucosamine + beta-D-Gal-(1->3)-alpha-D-GalNAc-diphospho-ditrans,octacis-undecaprenol <=> UDP + H+ + alpha-D-GlcNAc-(1->4)-beta-D-Gal-(1->3)-GalNAc-PP-Und (rxn60163)
- UDP-glucose + beta-D-Gal-(1->3)-alpha-D-GalNAc-diphospho-ditrans,octacis-undecaprenol <=> UDP + H+ + beta-D-Glcl-(1->3)-beta-D-Gal-(1->3)-alpha-D-GalNAc-diphospho-ditrans,octacis-undecaprenol (rxn60337)
- dTDP-rhamnose + beta-D-Gal-(1->3)-alpha-D-GalNAc-diphospho-ditrans,octacis-undecaprenol <=> H+ + dTDP + alpha-L-Rha-(1->4)-beta-D-Gal-(1->3)-alpha-D-GalNAc-PP-Und (rxn60389)
- beta-D-Gal-(1->3)-alpha-D-GalNAc-diphospho-ditrans,octacis-undecaprenol + an NDP-D-ribose <=> Nucleoside-Diphosphates + beta-D-Ribf-(1->4)-beta-D-Gal-(1->3)-alpha-D-GalNAc-diphospho-ditrans,octacis-undecaprenol (rxn60713)